Compound: Sevoflurane
KEGG compound C07520

Properties
Formula: C4H3F7O
Exact mass: 200.0072
Mol weight: 200.05

Comment
Same as: D00547

Cross-references
CAS: 28523-86-6
PubChem: 9723
ChEBI: 9130
NIKKAJI: J20.100F
